Curated chemical-gene interactions, Comparative Toxicogenomics Database
Organism: Homo sapiens

The compound results in increased expression of mRNA:
- CTSD, GREB1, PGR (PMID 31393563)

The compound results in increased activity of protein:
- ESR1 (PMID 31393563)

Interactions in context:
- Fulvestrant inhibits the reaction [the compound results in increased expression of CTSD mRNA] (PMID 31393563)
- the compound inhibits the reaction [Testosterone results in increased expression of CYP4F8 mRNA] (PMID 31393563)
- NCOA2 protein promotes the reaction [the compound results in increased activity of ESR1 protein] (PMID 31393563)
- Fulvestrant inhibits the reaction [the compound results in increased expression of GREB1 mRNA] (PMID 31393563)
- Fulvestrant inhibits the reaction [the compound results in increased expression of PGR mRNA] (PMID 31393563)
- the compound inhibits the reaction [Testosterone results in increased expression of SEC14L2 mRNA] (PMID 31393563)
- the compound inhibits the reaction [Testosterone results in increased expression of UGT2B28 mRNA] (PMID 31393563)

Compound: terpinenol-4 (MeSH C034019)
